Organism: Mus musculus

Receptors in cell-cell communication lists:
1. Itgav (Integrin alpha-V): listed by CellTalkDB, ConnectomeDB2025; PMID 29483510
2. Notch1 (Neurogenic locus notch homolog protein 1): listed by CellTalkDB, ConnectomeDB2025; inferred from the human pair; PMID 22160377, 19503073
3. Notch2 (Neurogenic locus notch homolog protein 2): listed by CellTalkDB, ConnectomeDB2025; inferred from the human pair; PMID 19503073
4. Notch3 (Neurogenic locus notch homolog protein 3): listed by CellTalkDB, ConnectomeDB2025; inferred from the human pair; PMID 19503073
5. Itgb3 (Integrin beta-3): listed by ConnectomeDB2025; PMID 29483510

Ligand: Egfl7
Protein name: Epidermal growth factor-like protein 7